TSTD1 (Homo sapiens): relations recorded in Comparative Toxicogenomics Database
This database curates links between chemicals and genes. Its gene-to-gene pairs are inferred by rule, often only because both genes are linked to the same chemical, so the cited papers may not show a direct effect.

TSTD1 has its expression controlled by TGFB1 [PMID 30165855].
TSTD1 is affected by 17beta-estradiol [PMID 23019147, 30165855, 31614463]; Resveratrol [PMID 26667767]; acrylamide [PMID 32763439]; aflatoxin B1 [PMID 27153756]; benzo[a]pyrene [PMID 22178795, 27901495]; berberine [PMID 27311644]; diuron [PMID 35967413]; ivermectin [PMID 32959892]; lipopolysaccharide [PMID 26667767]; methylmercury chloride [PMID 23179753, 27188386, 28001369]; temozolomide [PMID 31758290]; valproic acid [PMID 23179753, 25064622, 25979313, 27188386, 29154799].